Organism: Homo sapiens

Regulation collected from pathway and interaction resources:
1. TTN (Titin) acts on [this gene product] [HPRD, PhosphoPoint; PMID 1429890]
2. AR (Androgen receptor) regulates transcription of [this gene product] [HTRIdb; PMID 20610535]
3. E2F4 (Transcription factor E2F4) regulates transcription of [this gene product] [HTRIdb; PMID 17531812]
4. Binding partners, no direction known: FHL1 [HINT, HPRD, Lit-BM-17; PMID 16407297, 23414517]

Intercellular roles and location: intracellular

Target: MYBPC1
Identifier: Q00872
Protein name: Myosin-binding protein C, slow-type